Organism: Homo sapiens
Modification: dephosphorylation

Substrates and sites (the sources may list a subunit or partner of the modifying enzyme):
CFL1: Ser3 [DEPOD; PMID 14531860]

Enzyme: SSH3
Protein name: Protein phosphatase Slingshot homolog 3